N-Acetyl-D-amino acid (cpd12259) in ModelSEED biochemistry

formula C4H5NO3R, charge -1, mass 116.0; SMILES *[C@@H](NC(C)=O)C(=O)[O-]

Synonyms: N-ACETYL-D-AMINO-ACID; an N-acetyl-D-amino acid

KEGG C03135; MetaCyc N-ACETYL-D-AMINO-ACID

Formed in:
- Acetyl-CoA + D-Amino acid <=> CoA + H+ + N-Acetyl-D-amino acid (rxn06124, EC 2.3.1.36)
- Acetyl-CoA + D-Amino-Acids <=> CoA + H+ + N-Acetyl-D-amino acid (rxn19364, EC 2.3.1.36)